Abcc1, Abcb1a, Abcb1b mouse PMID:30146480
Organism: Mus musculus
Type: Gene Ontology causal activity model
Gene products: Abcb1a, Abcb1b, Abcc1

Activities in causal order:
1. activity of Abcc1 [mutant phenotype: PMID 30146480]
   is causally upstream of or within response to xenobiotic stimulus [mutant phenotype: PMID 30146480]

2. activity of Abcc1 [sequence similarity: PMID 30146480]
   is causally upstream of or within xenobiotic transmembrane transport [sequence similarity: PMID 30146480]

3. activity of Abcc1 [mutant phenotype: PMID 30146480]
   is causally upstream of or within step 4 (gene expression) [mutant phenotype: PMID 30146480]

4. gene expression
   part of: response to xenobiotic stimulus [PMID 30146480]

5. activity of Abcb1a [mutant phenotype: PMID 30146480]
   is causally upstream of or within step 6 (gene expression) [mutant phenotype: PMID 30146480]

6. gene expression
   part of: response to xenobiotic stimulus [PMID 30146480]

7. activity of Abcb1b [mutant phenotype: PMID 30146480]
   is causally upstream of or within step 8 (gene expression) [mutant phenotype: PMID 30146480]

8. gene expression
   part of: response to xenobiotic stimulus [PMID 30146480]
Other statements:
- Abcc1
- molecular_function
- response to xenobiotic stimulus